aminoglycoside 3-N-acetyltransferase IV
KEGG ortholog K19276
Symbol: aac3-IV
EC: 2.3.1.81

Functional classification
  KEGG Orthology (KO) > Brite Hierarchies > Protein families: signaling and cellular processes > Antimicrobial resistance genes
  Enzymes > 2. Transferases > 2.3  Acyltransferases > 2.3.1  Transferring groups other than aminoacyl groups > 2.3.1.81  aminoglycoside 3-N-acetyltransferase
  Antimicrobial resistance genes > Gene variants > Aminoglycoside resistance genes > N-Acetyltransferases
  Antimicrobial resistance: KEGG signatures [br01600.html] > Signature KOs for antimicrobial resistance

Cross-references
  GO: 0046353

References
  Brau B et al. Genes for gentamicin-(3)-N-acetyltransferases III and IV: I. Nucleotide sequence of the AAC(3)-IV gene and possible involvement of an IS140 element in its expression. Mol Gen Genet 193:179-87 (1984) PMID:6318050
  Shaw KJ et al. Molecular genetics of aminoglycoside resistance genes and familial relationships of the aminoglycoside-modifying enzymes. Microbiol Rev 57:138-63 (1993) PMID:8385262
